Protoheme biosynthesis in Synechococcus sp. (strain CC9311)

Class: Porphyrin-containing compound metabolism

Sub-pathway: protoheme from protoporphyrin-IX
Step 1 of 1: Ferrochelatase, gene hemH (sync_2000), UniProt Q0I8L9, EC 4.98.1.1
  heme b + 2 H(+) = protoporphyrin IX + Fe(2+) [RHEA:22584]
  Location: Cytoplasm
  Evidence for the pathway: by sequence model
